Reaction: diphosphate + AMP + arachidyl coenzyme A = eicosanoate + ATP + CoA
Not balanced or not checked.

The same reaction in each source database:
- ModelSEED: ATP + CoA + Arachidic acid = PPi + AMP + H+ + arachidyl coenzyme A

Names: fatty-acid--CoA ligase; FACOAL200

Source identifiers: ModelSEED rxn10706
MetaNetX MNXR153485
